Regulator: AREG
Type: protein
Organism: Homo sapiens
Identifier: P15514
Protein name: Amphiregulin

Targets:
AREG up-regulates EGFR by binding. PMID 10085134, PMID 20513444
AREG up-regulates the activity of EGFR by binding. PMID 10209155
AREG up-regulates ERBB2 by phosphorylation. PMID 7679104